MNXR201241: reaction in the MetaNetX namespace

Reaction: (Z)-4-methylsufinylbutyl-N-(sulfonatooxy)methanimidothioate = sulfate + sulforaphane
Mass and charge balanced.
Compounds:
- (Z)-4-methylsufinylbutyl-N-(sulfonatooxy)methanimidothioate (MNXM165661; chebi:183093), C6H11NO5S3, charge -2, SMILES CS(=O)CCCC/C([S-])=N/OS(=O)(=O)[O-]
- sulfate (MNXM58; chebi:16189), O4S, charge -2, SMILES O=S(=O)([O-])[O-]
- sulforaphane (MNXM83071; chebi:47807), C6H11NOS2, charge 0, SMILES CS(=O)CCCCN=C=S

The same reaction in each source database:
- Rhea 69288: (Z)-4-methylsufinylbutyl-N-(sulfonatooxy)methanimidothioate = sulforaphane + sulfate
